Pathway figure: Overlapping mechanisms of pesticide and ischaemia-reperfusion renal injury
Paper: Role of biomarkers of nephrotoxic acute kidney injury in deliberate poisoning and envenomation in less developed countries. Fahim Mohamed, et al. Br J Clin Pharmacol. 2015 Jul;80(1):3-19. PMC4500319, F1

Caption: Overlapping mechanisms of pesticide and ischaemia-reperfusion renal injury. Ischaemia-reperfusion induces multiple injury pathways in renal epithelial and endothelial cells as well as inflammation leading ultimately to AKI –. Novel biomarkers appear earlier than functional markers in response to mild injury. Nephrotoxic pesticides cause toxicity through a similarly diverse range of injury pathways which may overlap with those of the ischaemia-reperfusion injury cascade. This figure suggests speculative primary targets for the commonly studied pesticides, paraquat (P), glyphosate (G) and MCPA (M). The herbicide, MCPA, induces caspase pathway as well as increase thromboxane A2 activity which subsequently leads to microvascular congestion and endothelial injury in addition to uncoupling of oxidative phosphorylation ,. ToxAKI following paraquat is mainly attributed to increase ROS generation and inflammation ,,, while glyphosate surfactant causes ATP depletion via uncoupling of oxidative phosphorylation, cytochrome C activation and macromolecular oxidation , –. ROS, reactive oxygen species; NO, nitric oxide; NOS, nitric oxide synthase; iNOS, inducible nitric oxide synthase
